Regulon: NsrR regulon
Species: Acinetobacter baumannii AB0057
Database: RegPrecise 3
Biological process: Nitrosative stress response
Effector: Nitric oxide
Regulator family: Rrf2
Regulator locus tag: AB57_3536
Regulog: NsrR - Moraxellaceae
Regulator type: Transcription factor
Regulation mode: repressor
Size: 2 genes in 1 operons
Method: comparative genomics reconstruction; positions are relative to the first gene's start codon

Regulated operons:
Operon hmp-nsrR
  Site: AGATGTATTTTAAATACATCT at -49 (score 6.7)
  hmp (AB57_3535): Flavohemoprotein (Hemoglobin-like protein) (Flavohemoglobin) (Nitric oxide dioxygenase) (EC 1.14.12.17)
  nsrR (AB57_3536): Nitrite-sensitive transcriptional repressor NsrR
